L-threonine biosynthesis in Leptospira interrogans serogroup Icterohaemorrhagiae serovar Lai (strain 56601)

Class: Amino-acid biosynthesis

Sub-pathway: L-threonine from L-aspartate
Step 2 of 5: Aspartate-semialdehyde dehydrogenase, gene asd (LB_355), UniProt P41394, EC 1.2.1.11
  L-aspartate 4-semialdehyde + phosphate + NADP(+) = 4-phospho-L-aspartate + NADPH + H(+) [RHEA:24284]
  Function: Catalyzes the NADPH-dependent formation of L-aspartate-semialdehyde (L-ASA) by the reductive dephosphorylation of L-aspartyl-4-phosphate.
  Evidence for the pathway: by sequence model
